Reaction: 5,6,7,8-tetrahydrobiopterin (MNXM1364258) + NADP(+) (MNXM5) = (6R)-6-lactoyl-5,6,7,8-tetrahydropterin (MNXM1902) + H(+) (MNXM1) + NADPH (MNXM738702)
Mass and charge balanced.
Compounds:
- 5,6,7,8-tetrahydrobiopterin (MNXM1364258; chebi:15372), C9H15N5O3, charge 0, SMILES CC(O)C(O)C1CNC2=C(N1)C(=O)NC(N)=N2
- NADP(+) (MNXM5; chebi:58349), C21H25N7O17P3, charge -3, SMILES NC(=O)C1=CC=C[N+]([C@@H]2O[C@H](COP(=O)([O-])OP(=O)([O-])OC[C@H]3O[C@@H](N4C=NC5=C4N=CN=C5N)[C@H](OP(=O)([O-])[O-])[C@@H]3O)[C@@H](O)[C@H]2O)=C1
- (6R)-6-lactoyl-5,6,7,8-tetrahydropterin (MNXM1902; metacycM:6-LACTOYL-5678-TETRAHYDROPTERIN), C9H13N5O3, charge 0, SMILES C[C@H](O)C(=O)[C@H]1CNC2=C(N1)C(=O)NC(N)=N2
- H(+) (MNXM1; mnx:PROTON), H, charge 1, SMILES [H+]
- NADPH (MNXM738702; chebi:57783), C21H26N7O17P3, charge -4, SMILES NC(=O)C1=CN([C@@H]2O[C@H](COP(=O)([O-])OP(=O)([O-])OC[C@H]3O[C@@H](N4C=NC5=C4N=CN=C5N)[C@H](OP(=O)([O-])[O-])[C@@H]3O)[C@@H](O)[C@H]2O)C=CC1

The same reaction in each source database:
- BiGG: Nicotinamide adenine dinucleotide phosphate + Tetrahydrobiopterin = H+ + Nicotinamide adenine dinucleotide phosphate - reduced + 6-Lactoyl-5,6,7,8-tetrahydropterin

Names: Tetrahydrobiopterin:NADP+ oxidoreductase Folate biosynthesis; sepiapterin reductase (L-erythro-7,8-dihydrobiopterin forming)
EC numbers: 1.1.1.153 (sepiapterin reductase (L-erythro-7,8-dihydrobiopterin forming))
Source identifiers: BiGG r0402
MetaNetX MNXR151771
